MNXR105624: Y+LAT2 Utilized transport

Reaction: L-asparagine (MNXM1107821) [side 1] + Na(+) (MNXM27) [side 2] + glycine (MNXM29) [side 2] = L-asparagine (MNXM1107821) [side 2] + Na(+) (MNXM27) [side 1] + glycine (MNXM29) [side 1]
Mass and charge balanced. Transport between compartments.
Compounds:
- L-asparagine (MNXM1107821; chebi:58048), C4H8N2O3, charge 0, SMILES NC(=O)C[C@H]([NH3+])C(=O)[O-]
- Na(+) (MNXM27; chebi:29101), Na, charge 1, SMILES [Na+]
- glycine (MNXM29; chebi:57305), C2H5NO2, charge 0, SMILES [NH3+]CC(=O)[O-]

The same reaction in each source database:
- BiGG r1682 (Y+LAT2 Utilized transport): Glycine [cytosol] + Sodium [cytosol] + L-Asparagine [extracellular] = L-Asparagine [cytosol] + Glycine [extracellular] + Sodium [extracellular]
- VMH r1682: Sodium [extracellular] + L-asparagine [cytosol] + Glycine [extracellular] => Sodium [cytosol] + L-asparagine [extracellular] + Glycine [cytosol]
